Curated chemical-gene interactions, Comparative Toxicogenomics Database
Organism: Bos taurus

The compound results in decreased activity of protein:
- ACHE (PMID 21972196)
- CEL (PMID 16449251)

Interactions in context:
- Pyridostigmine Bromide inhibits the reaction [the compound results in decreased activity of ACHE protein] (PMID 21972196)
- Cadmium promotes the reaction [PON1 protein results in increased metabolism of the compound] (PMID 24563030)
- Copper inhibits the reaction [PON1 protein results in increased metabolism of the compound] (PMID 24563030)
- Lead inhibits the reaction [PON1 protein results in increased metabolism of the compound] (PMID 24563030)
- Manganese inhibits the reaction [PON1 protein results in increased metabolism of the compound] (PMID 24563030)
- Nickel inhibits the reaction [PON1 protein results in increased metabolism of the compound] (PMID 24563030)
- PON1 protein results in increased metabolism of the compound (PMID 24563030)
- Zinc inhibits the reaction [PON1 protein results in increased metabolism of the compound] (PMID 24563030)

Compound: Paraoxon (MeSH D010261)
